Pathway figure: GM-CSF in MS pathogenesis
Paper: Roles of GM-CSF in the Pathogenesis of Autoimmune Diseases: An Update. Noushin Lotfi, et al. Front Immunol. 2019;10:1265. PMC6593264, Figure 1
Possible Homo sapiens genes, matched automatically to the figure's text: CD8B, CD8A, IL1B, IL1A, CSF2, CCL2, IL23A, CCL22, TNF, IL6

Caption: The role of GM-CSF in MS pathogenesis. In a GM-CSF dependent pathway, CD11b+CD62L+Ly6Chi monocytes are released and move toward the blood-brain barrier, which induces pro-inflammatory mediators and differentiation of central nervous system dendritic cells and macrophages. GM-CSF induces the expression of CCR2 on monocytes which bind to CCL-2, resulting in the migration of inflammatory cells across the BBB and into the CNS. Moreover, the proliferation and activation of microglia cells induced by GM-CSF are necessary for initiation of the disease. These cells secrete many mediators such as ROS, TNF-α, and Interleukin-1β. TNF-α influences BBB permeability, which leads to further destruction. Also, GM-CSF can boost the differentiation of M1-like macrophages and causes the production of higher levels of inflammatory cytokines such as IL-1, IL-6, and TNF α, all of which cooperate in the destruction of the myelin sheath. GM-CSF-induced expansion of CD11c+MHC+CD11b+CCR2+ myeloid cells (MdCs) population is accompanied by migration of MdCs into the CNS. GM-CSF secreted by Th17 cells is the main cytokine contributing to encephalitogenicity. IL-23 secreted by Th17 cells is necessary for the production of GM-CSF, and this cytokine causes an increase in pro-inflammatory myeloid cells. In addition, exTh17 cells produce GM-CSF, IFN-γ, and IL 17 simultaneously and play an important role in neuroinflammation. CD8+ T cells can also produce GM-CSF, and IL-17-producing CD8+ T cells (Tc17 cells) are a known source of GM-CSF. ThG cells, a subpopulation of CD4+ T cells, produce only GM-CSF and play an important role in neuroinflammation. Additionally, GM-CSF–expressing B cells play a significant role in inducing a pro-inflammatory phenotype of myeloid cells and in initiating an inflammatory response by producing GM-CSF. MS, Multiple Sclerosis Disease; BBB, Blood Brain Barrier; ROS, Reactive oxygen species.
